MNXR147395: palmitoyl-protein hydrolase

Reaction: hexadecanoate (MNXM108) + Protein (MNXM733321) = Palmitoyl-protein (MNXM8986) + H2O (WATER)
Not balanced or not checked.
Compounds:
- hexadecanoate (MNXM108; chebi:7896), C16H31O2, charge -1, SMILES CCCCCCCCCCCCCCCC(=O)[O-]
- Protein (MNXM733321; keggC:C00017), C4H6N2O3*2, charge 0, SMILES [*][C@H](N)C(=O)N[C@@H]([*])C(=O)O
- Palmitoyl-protein (MNXM8986; keggC:C06412)
- H2O (WATER; mnx:WATER), H2O, charge 0, SMILES [H]O[H]
EC numbers: 3.1.2.22 (palmitoyl-protein hydrolase)

The same reaction in each source database:
- KEGG R01705 (palmitoyl-protein hydrolase): Hexadecanoic acid + Protein <=> Palmitoyl-protein + H2O
